An enzyme

[Reaction]
Hydrolysis of unblocked, C-terminal dipeptides from oligopeptides, with broad specificity. Does not hydrolyse bonds in which P1' is Pro, or both P1 and P1' are Gly

Name of this enzyme: peptidyl-dipeptidase Dcp
EC 3.4.15.5
Class: Hydrolases > Acting on peptide bonds (peptidases) > Peptidyl-dipeptidases
Also called: dipeptidyl carboxypeptidase (Dcp); dipeptidyl carboxypeptidase

[Comment]
Known from Escherichia coli and Salmonella typhimurium. A zinc metallopeptidase in peptidase family M3 (thimet oligopeptidase family). Ac-Ala!Ala-Ala is a good test substrate [3]. Inhibited by captopril, as is peptidyl-dipeptidase A. Formerly EC 3.4.15.3, and included in EC 3.4.15.1, peptidyl-dipeptidase A.

[Orthologs]
peptidyl-dipeptidase Dcp (dcp, K01284): E. coli dcp

[History]
EC 3.4.15.5 created 1981 as EC 3.4.15.3, modified 1989, transferred 1996 to EC 3.4.15.5

[References]
Yaron A. Dipeptidyl carboxypeptidase from Escherichia coli. Methods Enzymol 45:599-610 (1976) PMID:13271
Henrich B et al. dcp gene of Escherichia coli: cloning, sequencing, transcript mapping, and characterization of the gene product. J Bacteriol 175:7290-300 (1993) PMID:8226676
Conlin CA and Miller CG. Dipeptidyl carboxypeptidase and oligopeptidase A from Escherichia coli and Salmonella typhimurium. Methods Enzymol 248:567-79 (1995) PMID:7674945
